L-isoleucine biosynthesis in Escherichia coli (strain SE11)

Class: Amino-acid biosynthesis

Sub-pathway: L-isoleucine from 2-oxobutanoate
Step 2 of 4: Ketol-acid reductoisomerase (NADP(+)), gene ilvC (ECSE_4057), UniProt B6I4B1, EC 1.1.1.86
  (2R)-2,3-dihydroxy-3-methylbutanoate + NADP(+) = (2S)-2-acetolactate + NADPH + H(+) [RHEA:22068]
  (2R,3R)-2,3-dihydroxy-3-methylpentanoate + NADP(+) = (S)-2-ethyl-2-hydroxy-3-oxobutanoate + NADPH + H(+) [RHEA:13493]
  Cofactors: Mg(2+)
  Evidence for the pathway: by sequence model
Step 3 of 4: Dihydroxy-acid dehydratase, gene ilvD (ECSE_4054), UniProt B6I4A8, EC 4.2.1.9
  (2R)-2,3-dihydroxy-3-methylbutanoate => 3-methyl-2-oxobutanoate + H2O [RHEA:24809]
  (2R,3R)-2,3-dihydroxy-3-methylpentanoate => (S)-3-methyl-2-oxopentanoate + H2O [RHEA:27694]
  Cofactors: [2Fe-2S] cluster, Mg(2+)
  Evidence for the pathway: by sequence model
